Relations of Homo sapiens OTUB1 in Comparative Toxicogenomics Database, through Pathway Commons
This database curates links between chemicals and genes. Its gene-to-gene pairs are inferred by rule, often only because both genes are linked to the same chemical, so the cited papers may not show a direct effect.

OTUB1 changes the state of ABCC1 [PMID 15579473, 15672542, 35234341]; ACTB [PMID 20043646, 35234341]; ACTN1 [PMID 20043646, 35234341]; ACTN4 [PMID 20043646, 35234341]; AGT [PMID 20977208, 26111765, 31144504, 35234341]; AKR1B1 [PMID 11306073, 35234341]; ALB [PMID 23791970, 35234341]; ALDH2 [PMID 22339434, 35234341]; ALDH3B1 [PMID 20699116, 35234341]; ALDOA [PMID 20043646, 35234341]; APOA1 [PMID 18778096, 35234341]; AS3MT [PMID 22955273, 25349987, 35234341]; ATF4 [PMID 24515801, 35234341]; ATP5F1A [PMID 19374891, 35234341]; BID [PMID 16219905, 35234341]; CA2 [PMID 20043646, 35234341]; CAP1 [PMID 20043646, 35234341]; CAPZB [PMID 20043646, 35234341]; CASP3 [PMID 12140745, 16322078, 17263905, 18594523, 21187080, 24036456 and 2 more]; CASP7 [PMID 24515801, 35234341]; CASP8 [PMID 24515801, 35234341]; CCL2 [PMID 10919993, 35234341]; CCL5 [PMID 10919993, 35234341]; CDK2 [PMID 26910110, 35234341]; CFL1 [PMID 20043646, 35234341].
OTUB1 changes the state of CXCL8 [PMID 10919993, 20457211, 35234341]; CYP3A4 [PMID 18206979, 35234341]; DPYSL2 [PMID 19374891, 35234341]; DYNLT3 [PMID 20043646, 35234341]; ENO1 [PMID 19374891, 35234341]; GAPDH [PMID 21827172, 35234341]; GSTA1 [PMID 12147362, 35234341]; GSTA3 [PMID 15454730, 15595823, 35234341]; GSTA4 [PMID 15829614, 35234341]; GSTM1 [PMID 22085405, 35234341]; GSTP1 [PMID 9463521, 18232660, 35234341]; GSTZ1 [PMID 9396740, 11327815, 12852784, 15173170, 35234341]; HRAS [PMID 9345283, 35234341]; HSP90AA1 [PMID 18232660, 35234341]; HSPA1A [PMID 18232660, 35234341]; HSPA1L [PMID 18232660, 35234341]; HSPA5 [PMID 18232660, 35234341]; HSPA9 [PMID 18232660, 35234341]; HSPD1 [PMID 18232660, 35234341]; IFNG [PMID 17079650, 18214930, 35234341]; IL10 [PMID 18214930, 35234341]; IL13 [PMID 17079650, 18214930, 35234341]; IL1B [PMID 19627980, 35234341]; IL4 [PMID 18214930, 35234341]; IL6 [PMID 17079650, 35234341].
OTUB1 changes the state of LRRC59 [PMID 20043646, 35234341]; MMP2 [PMID 14672615, 15147517, 35234341]; MMP9 [PMID 15147517, 17015178, 35234341]; NFKB1 [PMID 17640567, 35234341]; PARP1 [PMID 14660655, 16112521, 24036456, 24515801, 26887594, 35234341]; PDIA3 [PMID 18232660, 35234341]; PHGDH [PMID 20043646, 35234341]; PIN1 [PMID 23231502, 35234341]; PKM [PMID 27978618, 35234341]; PRDX1 [PMID 18232660, 35234341]; PTK2 [PMID 11488593, 12140745, 14660655, 16322078, 16337876, 17263905 and 11 more]; RELA [PMID 17640567, 35234341]; SAMHD1 [PMID 20043646, 35234341]; SCARB1 [PMID 22442701, 35234341]; SERBP1 [PMID 20043646, 35234341]; SIRT1 [PMID 35234341]; SIRT3 [PMID 21449565, 35234341]; SOD1 [PMID 31162603, 35234341]; SOD2 [PMID 19374891, 35234341]; SRP9 [PMID 20043646, 35234341]; TLR4 [PMID 19627980, 35234341]; TNF [PMID 17079650, 35234341]; TP53 [PMID 11050162, 12807757, 30658077, 35234341]; TPI1 [PMID 19374891, 35234341]; TUBA1B [PMID 20043646, 35234341].
OTUB1 changes the state of VDAC2 [PMID 20043646, 35234341]; VIM [PMID 20043646, 35234341].
OTUB1 controls production of 4-hydroxynon-2-enal [PMID 35234341]; glutathione [PMID 35234341]; malonaldehyde [PMID 35234341].
OTUB1 has its expression controlled by FGF2 [PMID 37664457]; NOG [PMID 27188386].
OTUB1 has its state changed by CXCL8 [PMID 25435355, 28238931]; HSPA1A [PMID 25435355, 31730894]; OGA.
OTUB1 is affected by 2,2',4,4'-Tetrabromodiphenyl ether [PMID 31675489]; 2-palmitoylglycerol [PMID 37199045]; FR900359 [PMID 37730182]; N(alpha)-methyl-L-tryptophan [PMID 31054353]; benzo[a]pyrene [PMID 25435355, 27901495]; bisphenol A [PMID 37567409]; caffeine [PMID 35688186]; cobalt dichloride [PMID 19376846]; coumarin [PMID 35688186]; diuron [PMID 35967413]; dorsomorphin [PMID 27188386]; enzyme inhibitor [PMID 23301498]; ivermectin [PMID 32959892]; valproic acid [PMID 23179753, 24935251, 26272509, 27188386, 29154799].
OTUB1 is in a complex with BGN; SLC7A11.